# TWIST2 (twist family bHLH transcription factor 2)

Organism: Homo sapiens
Source: OmniPath curated transcription factor targets

Targets, with the resources that list them (25):
- ERBB3 (erb-b2 receptor tyrosine kinase 3): CollecTRI, DoRothEA, SIGNOR, TRRUST; PMID 19051271
- NR2F1 (nuclear receptor subfamily 2 group F member 1): ARACNe-GTEx, CollecTRI, DoRothEA, SIGNOR, TRRUST; PMID 19051271
- CDH1 (cadherin 1): CollecTRI, DoRothEA, SIGNOR, TRRUST; PMID 19581928, 21796367
- RAP1A (RAP1A, member of RAS oncogene family): CollecTRI, DoRothEA, SIGNOR, TRRUST; PMID 19051271
- PFDN4 (prefoldin subunit 4): CollecTRI, DoRothEA, SIGNOR, TRRUST; PMID 19051271
- MMP2 (matrix metallopeptidase 2): ARACNe-GTEx, CollecTRI, DoRothEA, JASPAR, TRRUST; PMID 20646316
- RBL2 (RB transcriptional corepressor like 2): CollecTRI, DoRothEA, SIGNOR, TRRUST; PMID 19051271
- CDH2 (cadherin 2): CollecTRI, DoRothEA, TRRUST; PMID 19581928, 21796367
- CD44 (CD44 molecule (IN blood group)): CollecTRI, DoRothEA, SIGNOR, TRRUST; PMID 17487558
- MYB (MYB proto-oncogene, transcription factor): CollecTRI, DoRothEA, SIGNOR, TRRUST; PMID 19051271
- RUNX2 (RUNX family transcription factor 2): CollecTRI, DoRothEA, SIGNOR, TRRUST; PMID 12270142, 21931630
- GDF15 (growth differentiation factor 15): CollecTRI, DoRothEA, SIGNOR, TRRUST; PMID 19051271
- CTPS1 (CTP synthase 1): CollecTRI, DoRothEA, SIGNOR, TRRUST; PMID 19051271
- ITGB1 (integrin subunit beta 1): CollecTRI, DoRothEA, SIGNOR, TRRUST; PMID 17487558
- NF1 (neurofibromin 1): CollecTRI, DoRothEA, SIGNOR, TRRUST; PMID 19051271
- ICAM1 (intercellular adhesion molecule 1): CollecTRI, DoRothEA, SIGNOR, TRRUST; PMID 17487558
- F2R (coagulation factor II thrombin receptor): CollecTRI, DoRothEA, SIGNOR, TRRUST; PMID 19051271
- FN1 (fibronectin 1): CollecTRI, DoRothEA, TRRUST; PMID 20646316
- POSTN (periostin): CollecTRI, DoRothEA, ExTRI, TRRUST; PMID 21801849
- AKR1C2 (aldo-keto reductase family 1 member C2): CollecTRI, DoRothEA, SIGNOR, TRRUST; PMID 19051271
- DKK1 (dickkopf Wnt signaling pathway inhibitor 1): ARACNe-GTEx, CollecTRI, DoRothEA, TRRUST; PMID 18453541
- FOS (Fos proto-oncogene, AP-1 transcription factor subunit): CollecTRI, DoRothEA, SIGNOR, TRRUST; PMID 19051271
- ATM (ATM serine/threonine kinase): CollecTRI, DoRothEA, SIGNOR, TRRUST; PMID 19051271
- SRPX (sushi repeat containing protein X-linked): ARACNe-GTEx, CollecTRI, DoRothEA, SIGNOR, TRRUST; PMID 19051271
- ILK (integrin linked kinase): CollecTRI, DoRothEA, SIGNOR, TRRUST; PMID 19051271
